Regulon: UctR regulon
Species: Thermotoga petrophila RKU-1
Database: RegPrecise 3
Biological process: Sugar utilization
Regulator family: RpiR
Regulator locus tag: Tpet_0593
Regulog: UctR - Thermotogales
Regulator type: Transcription factor
Regulation mode: repressor
Size: 6 genes in 1 operons
Method: comparative genomics reconstruction; positions are relative to the first gene's start codon

Regulated operons:
Operon uctP-uctM-uctQ-TM0325-uctR-TM0327
  Site: GAAAAAAATATTTTTACC at -34 (score 6.5)
  uctP (Tpet_0597): Unknown carbohydrate transporter from TRAP family, substrate-binding component UctP
  uctM (Tpet_0596): Unknown carbohydrate transporter from TRAP family, small transmembrane component UctM
  uctQ (Tpet_0595): Unknown carbohydrate transporter from TRAP family, large transmembrane component UctQ
  TM0325 (Tpet_0594): Predicted sugar dehydrogenase TM0325
  uctR (Tpet_0593): Unknown carbohydrate utilization transcriptional regulator UctR, RpiR
  TM0327 (Tpet_0592): phosphoglycerate dehydrogenase TM0327, putative
